Arsenic Trioxide
Labeo catla, Comparative Toxicogenomics Database, MeSH D000077237

Effects on cell and tissue processes:
- Arsenic Trioxide affects potassium ion transport, in Gills (PMID 21094981)
- Arsenic Trioxide affects sodium ion transport, in Gills (PMID 21094981)
